Resistance of ERBB2 KD mutants to trastuzumab

Organism: Homo sapiens
Source: Reactome R-HSA-9665233

Part of: Drug resistance in ERBB2 KD mutants

This pathway describes resistance of ERBB2 KD mutants to therapeutic antibody trastuzumab (herceptin) (Bose et al. 2013, Rexer et al. 2013, Hanker et al. 2017, Nagano et al. 2018).
PMID: 23220880, 29967253, 28274957, 23948973

Steps:

1. Resistant ERBB2 KD mutants do not bind trastuzumab
The following ERBB2 KD mutants are resistant to the therapeutic antibody trastuzumab (herceptin):
ERBB2 L755P (Nagano et al. 2018);
ERBB2 L755S (Nagano et al. 2018);
ERBB2 I767M (Bose et al. 2013);
ERBB2 D769Y (Nagano et al. 2018);
ERBB2 V777L (Nagano et al. 2018);
ERBB2 G778_P780dup (Bose et al. 2013, Nagano et al. 2018);
ERBB2 T798M (Rexer et al. 2013);
ERBB2 V842I (Nagano et al. 2018);
ERBB2 T862A (Nagano et al. 2018);
ERBB2 L869R (Hanker et al. 2017);
For ERBB2 R896C, both resistance (Bose et al. 2013) and sensitivity (Nagano et al. 2018) to trastuzumab have been reported.
Failed reaction: it does not take place, and no products form. Normal inputs: ERBB2 KD mutants (trastuzumab resistant):ERBIN:HSP90:CDC37 [plasma membrane] + D5v8 (5082) [extracellular region]
Where:
  ERBB2 KD mutants (trastuzumab resistant):ERBIN:HSP90:CDC37 = complex of HSP90, CDC37 homodimer, ERBB2 KD mutants (trastuzumab resistant), ERBIN
  HSP90 = complex of 2 HSP90AA1(2-732)
  CDC37 homodimer = complex of 2 CDC37
  ERBB2 KD mutants (trastuzumab resistant) = any of ERBB2 L755P, ERBB2 L755S, ERBB2 I767M, ERBB2 D769Y, ERBB2 V777L, ERBB2 G778_P780dup, ERBB2 T798M, ERBB2 V842I, ERBB2 T862A, ERBB2 L869R, ERBB2 R896C
  ERBB2 G778_P780dup: with Insertion of residues 778 to 780 at 781 from UniProt:P04626 ERBB2
PMID: 23220880, 29967253, 28274957, 23948973

Members (5): 5082, CDC37, ERBB2, ERBIN, HSP90AA1